Pathway figure: Simplified schemes of the depression, anxiety and apathy networks in PD
Paper: Depression, anxiety, and apathy in Parkinson's disease: insights from neuroimaging studies. M.‐C. Wen, et al. Eur J Neurol. 2016 Jun;23(6):1001-1019. PMC5084819, F2
Candidate Homo sapiens genes, from OCR of the figure and alias matching: ACACA, DYM, ACACB, AMELX

Caption: Simplified schemes of the depression, anxiety and apathy networks in PD. Generally, as PD pathology defined by dopaminergic deficiency progresses, the implicated neural areas that are associated with mood symptoms involve the prefrontal cortex including orbitofrontal cortex and medial prefrontal cortex and then extend to some regions in the anterior temporal and parietal lobes, and subcortical areas. Amongst the three mood symptoms, the shared brain regions are mainly within the frontostriatal pathway. Blocks in grey refer to the frontostriatal pathway; ACC, anterior cingulate cortex; AMG, amygdala; DA, dopamine; HIPP, hippocampus; PCC, posterior cingulate cortex; SMC, supplementary motor cortex; SNr, substantia nigra.
